OR10AG1 (olfactory receptor, family 10, subfamily AG, member 1)
Signalling relations curated in SPIKE. Organism: Homo sapiens.

- Member of: Olfactory receptors-F10 (family)